Type: protein
Organism: Homo sapiens

Curated causal relations that act on it:
Ub:E2 (complex: E2 conjugating enzyme, Ubiquitin) up-regulates the activity of [this protein] by ubiquitination.
  Evidence (PMID 34199813; Homo sapiens): The ubiquitination process is mediated sequentially by three classes of enzymes consisting of a Ub-activating enzyme E1, a Ub-conjugating enzyme E2, and a Ub ligase E3. Ub is first activated by E1 in an adenosine 5′-triphosphate (ATP)-dependent manner t

AKT (protein family: AKT1, AKT2, AKT3) down-regulates the quantity of [this protein] by phosphorylation at Thr135 (DWLMRSFtCPSCMEP).
  Evidence (PMID 16123141; Homo sapiens, WM-239 cell): Upon inhibition of the AKT pathway or mutation of T135, the phosphorylation at one of these sites is virtually eliminated, suggesting that AKT may phosphorylate [this protein] at T135. Moreover, [this protein] is phosphorylated by AKT in vitro and is recognized by phospho-AKT substrate antibodies. [this protein] shows enhanced binding to 14-3-3 in WM239 cells compared with that seen in the parental WM35 cells which have low AKT activity

AKT1 (RAC-alpha serine/threonine-protein kinase) down-regulates the quantity of [this protein] by phosphorylation at Thr135 (DWLMRSFtCPSCMEP).
  Evidence (PMID 16123141; Homo sapiens, WM-239 cell): Upon inhibition of the AKT pathway or mutation of T135, the phosphorylation at one of these sites is virtually eliminated, suggesting that AKT may phosphorylate [this protein] at T135. Moreover, [this protein] is phosphorylated by AKT in vitro and is recognized by phospho-AKT substrate antibodies. [this protein] shows enhanced binding to 14-3-3 in WM239 cells compared with that seen in the parental WM35 cells which have low AKT activity

Regulated entity: RNF11
Identifier: Q9Y3C5
Protein name: RING finger protein 11